TRAF4 (TNF receptor-associated factor 4)
Signalling relations curated in SPIKE. Organism: Homo sapiens.

Member of: TRAFs (family)
Upstream: TP53 activates (+) TRAF4 by transcription regulation [Sax jk 2003, PMID 12788948]
Interacts with: PLSCR1 (IP) [PMID 16713569]; TARBP2 (IP) [PMID 16189514]; CCHCR1 (IP) [PMID 16713569]; UBE2I (IP) [PMID 16713569]; USP7 (IP) [PMID 16713569]; ZNF512B (Y2H) [PMID 15231748]; TGFB1I1 (IP) [PMID 16713569]; BCKDK (IP) [PMID 16189514]; IPO13 (Y2H) [PMID 16189514]; SMURF2 (Y2H) [PMID 15231748]; TRIM37 (IP) [PMID 16713569]; NCF1C (IP) [PMID 16189514]